Reaction: NADH + H+ + Nepsilon-Lipoyllysine <-> NAD+ + Nepsilon-Dihydrolipoyllysine (SABIO-RK)

Homo sapiens: dihydrolipoyl dehydrogenase (EC 1.8.1.4), DLD (P09622). Source: Lipoamide dehydrogenase from human liver (PMID 4289186).
  - H+ + Nepsilon-Lipoyllysine + NADH => Nepsilon-Dihydrolipoyllysine + NAD+; tissue liver; rate law Michaelis-Menten; pH 6, 25 °C; kcat 618.3 s^-1, Km(Nepsilon-Lipoyllysine) 0.00133 M, concentration(NADH) 0.0001 M, concentration(unknown compound) 0.000575 mg/ml, concentration(Nepsilon-Lipoyllysine) 0 to 0.0004 M, concentration(NAD+) 0.0001 M
  - NAD+ + Nepsilon-Dihydrolipoyllysine => NADH + Nepsilon-Lipoyllysine + H+; tissue liver; rate law Michaelis-Menten; pH 8.5, 25 °C; concentration(Nepsilon-Dihydrolipoyllysine) 0 to 0.0004 M, concentration(NAD+) 0.0001 M, kcat 335 s^-1, concentration(unknown compound) 0.000575 mg/ml, Km(Nepsilon-Dihydrolipoyllysine) 0.002 M